Organism: Homo sapiens

Receptors in cell-cell communication lists:
1. AR (Androgen receptor): listed by MetaLinksDB; metabolite binding; score 665
2. ESR1 (Estrogen receptor): listed by MetaLinksDB; metabolite binding; score 930; metabolite inhibition
3. ESR2 (Estrogen receptor beta): listed by MetaLinksDB; metabolite binding; score 446
4. ESRRA (Steroid hormone receptor ERR1): listed by MetaLinksDB; metabolite binding; score 446
5. ESRRB (Steroid hormone receptor ERR2): listed by MetaLinksDB; metabolite binding; score 446
6. ESRRG (Estrogen-related receptor gamma): listed by MetaLinksDB; metabolite binding; score 446
7. NR0B1 (Nuclear receptor subfamily 0 group B member 1): listed by MetaLinksDB; metabolite binding; score 446
8. NR0B2 (Nuclear receptor subfamily 0 group B member 2): listed by MetaLinksDB; metabolite binding; score 446
9. NR1H2 (Oxysterols receptor LXR-beta): listed by MetaLinksDB; metabolite binding; score 446
10. NR1H3 (Oxysterols receptor LXR-alpha): listed by MetaLinksDB; metabolite binding; score 446
11. NR1H4 (Bile acid receptor): listed by MetaLinksDB; metabolite binding; score 446
12. NR1I2 (Nuclear receptor subfamily 1 group I member 2): listed by MetaLinksDB; metabolite binding; score 446
13. NR1I3 (Nuclear receptor subfamily 1 group I member 3): listed by MetaLinksDB; metabolite binding; score 446
14. NR2C1 (Nuclear receptor subfamily 2 group C member 1): listed by MetaLinksDB; metabolite binding; score 446
15. NR2C2 (Nuclear receptor subfamily 2 group C member 2): listed by MetaLinksDB; metabolite binding; score 446
16. NR2E1 (Nuclear receptor subfamily 2 group E member 1): listed by MetaLinksDB; metabolite binding; score 446
17. NR2F1 (COUP transcription factor 1): listed by MetaLinksDB; metabolite binding; score 446
18. NR2F2 (COUP transcription factor 2): listed by MetaLinksDB; metabolite binding; score 446
19. NR2F6 (Nuclear receptor subfamily 2 group F member 6): listed by MetaLinksDB; metabolite binding; score 446
20. NR3C1 (Glucocorticoid receptor): listed by MetaLinksDB; metabolite binding; score 635
21. NR3C2 (Mineralocorticoid receptor): listed by MetaLinksDB; metabolite binding; score 446
22. NR6A1 (Nuclear receptor subfamily 6 group A member 1): listed by MetaLinksDB; metabolite binding; score 446
23. PGR (Progesterone receptor): listed by MetaLinksDB; metabolite binding; score 995; metabolite activation
24. PPARD (Peroxisome proliferator-activated receptor delta): listed by MetaLinksDB; metabolite binding; score 446
25. PPARG (Peroxisome proliferator-activated receptor gamma): listed by MetaLinksDB; metabolite binding; score 446
26. RARA (Retinoic acid receptor alpha): listed by MetaLinksDB; metabolite binding; score 446
27. RARB (Retinoic acid receptor beta): listed by MetaLinksDB; metabolite binding; score 446
28. RARG (Retinoic acid receptor gamma): listed by MetaLinksDB; metabolite binding; score 446
29. RXRA (Retinoic acid receptor RXR-alpha): listed by MetaLinksDB; metabolite binding; score 446
30. RXRB (Retinoic acid receptor RXR-beta): listed by MetaLinksDB; metabolite binding; score 446
31. RXRG (Retinoic acid receptor RXR-gamma): listed by MetaLinksDB; metabolite binding; score 446
32. THRA (Thyroid hormone receptor alpha): listed by MetaLinksDB; metabolite binding; score 446
33. THRB (Thyroid hormone receptor beta): listed by MetaLinksDB; metabolite binding; score 446
34. VDR (Vitamin D3 receptor): listed by MetaLinksDB; metabolite binding; score 446

Ligand: Norethindrone